Integrin cell surface interactions
Signed pathway graph from Reactome. Organism: Homo sapiens.

Integrin alpha-V beta-3 activates or gives rise to (+) Alpha-V beta 3:vWF complex
Alpha v beta 3:Fn complex is a complex of Integrin alpha-V beta-3, Fibronectin dimer
Mg2+ activates or gives rise to (+) Alpha 2 Beta 1 Integrin : Collagen IV: Mg++ complex; Alpha 1 Beta 1 Integrin : Collagen IV: Mg++ complex
VLA-4:Fibronectin complex is a complex of VLA-4, Fibronectin dimer
Alpha IIb Beta 3 Integrin activates or gives rise to (+) Integrin alpha IIb beta 3:Van Willibrand factor complex
VLA-4:Osteopontin complex is a complex of SPP1, VLA-4
Alpha 8 beta 1:Osteopontin complex is a complex of Integrin alpha 8 beta 1, SPP1
Alpha 8 beta 1:Fibronectin complex is a complex of Fibronectin dimer, Integrin alpha 8 beta 1
Alpha 9 beta 1:Osteopontin complex is a complex of Integrin alpha 9 beta 1, SPP1
Alpha v beta 3:Vitronectin complex is a complex of VTN, Integrin alpha-V beta-3
Integrin alpha IIb beta 3:Fibrin complex is a complex of fibrin multimer, Alpha IIb Beta 3 Integrin
Alpha 2 Beta 1 Integrin activates or gives rise to (+) Alpha 2 Beta 1 Integrin : Collagen IV: Mg++ complex
Alpha2beta1 complex with Laminin-5 is a complex of Alpha 2 Beta 1 Integrin, Laminin-5
Alpha 5 Beta 1 receptor bound to Ostepontin is a complex of SPP1, Alpha 5 Beta 1 Fibronectin receptor
Integrin CD11a-CD18 (LFA-1) activates or gives rise to (+) ICAM bound to integrin CD11a-CD18
Integrin alpha 1 beta 1 activates or gives rise to (+) Alpha 1 Beta 1 Integrin : Collagen IV: Mg++ complex
Alpha 1 Beta 1 Integrin : Laminin-1:Mg++ complex is a complex of Integrin alpha 1 beta 1, Laminin-1 (EHS laminin), Mg2+
Alpha 3 Beta 1 Integrin : Laminin-5 complex is a complex of Laminin-5, Integrin alpha 3 beta 1
Alpha 7 Beta 1 Integrin : Laminin-1 complex is a complex of Laminin-1 (EHS laminin), Integrin alpha 7 beta 1
Integrin alpha x beta 2:fibrin complex is a complex of fibrin multimer, Integrin alpha X beta 2
Alpha 8 beta 1:Tenascin-c complex is a complex of Integrin alpha 8 beta 1, Tenascin hexamer
Alpha 9 beta 1:Tenascin-c complex is a complex of Integrin alpha 9 beta 1, Tenascin hexamer
VLA-4:Thrombospondin-1 complex is a complex of VLA-4, Thrombospondin-1 trimer
Alpha 3 Beta 1 Integrin : Thrombospondin-1 complex is a complex of Thrombospondin-1 trimer, Integrin alpha 3 beta 1
Alpha 9 beta 1:VCAM-1 complex is a complex of Integrin alpha 9 beta 1, VCAM1
VLA-4 bound to VCAM-1 is a complex of VCAM1, VLA-4
Basigin bound to integrins is a complex of BSG
LFA-1 bound to JAM-A is a complex of F11R, Integrin CD11a-CD18 (LFA-1)
Alpha v beta 3:BSP II complex is a complex of Integrin alpha-V beta-3, IBSP
Alpha 10 beta 1 integrin:Collagen type-II: Mg++ complex is a complex of Collagen type-II, Mg2+, Integrin alpha 10 beta 1
Alpha 11 beta 1 integrin: Collagen type-I:Mg++ complex is a complex of Integrin alpha 11 beta 1, Collagen I, Mg2+
Alpha 6 Beta 1 Integrin : Laminin-1 complex is a complex of Laminin-1 (EHS laminin), Integrin alpha 6 beta 1
Integrin alpha D beta 2: Fibrin:Mg++ complex is a complex of Integrin alpha D beta 2, Mg2+, fibrin multimer
alpha E beta 7:E-cadherin complex is a complex of Integrin alpha E beta 7, CDH1
Alpha 6 Beta 4 Integrin : Laminin-5 complex is a complex of Laminin-5, Integrin alpha-6 beta-4
Alpha v beta 1:Fn complex is a complex of Fibronectin dimer, Integrin alpha-V beta-1
Alpha v beta 5:Vitronectin complex is a complex of VTN, Integrin alpha-V beta-5
Alpha v beta 6:Fn complex is a complex of Integrin alpha-V beta-6, Fibronectin dimer
Alpha v beta 8:Vitronectin complex is a complex of VTN, Integrin alpha-V beta-8
VLA-4 bound to JAM-B is a complex of VLA-4, JAM2
MAC-1 bound to JAM-C is a complex of Integrin MAC-1, JAM3
Alpha 7 beta 1 integrin: Laminin-2 complex is a complex of Laminin-2 (Merosin), Integrin alpha 7 beta 1
Alpha 5 Beta 1 Fibronectin receptor bound to Fibronectin is a complex of Fibronectin dimer, Alpha 5 Beta 1 Fibronectin receptor, Mn2+
PECAM-1:integrin alpha-V beta-3 complex is a complex of PECAM1, Integrin alpha-V beta-3
Integrin alpha IIb beta 3:Thrombospondin complex is a complex of Alpha IIb Beta 3 Integrin, THBS1
Integrin alpha IIb beta 3:Fibronectin complex is a complex of Alpha IIb Beta 3 Integrin, UniProt:P02751 FN1 subunit 32 2386 32-2386
Alpha-V beta 3:Tenascin complex is a complex of Integrin alpha-V beta-3, UniProt:P24821 TNC subunit 23 -1 23--1
Alpha-V beta 3:Fibrillin-1 complex is a complex of UniProt:P35555 FBN1 subunit 28 2871 28-2871, Integrin alpha-V beta-3
Integrin alpha Xbeta 2 bound to JAM-C is a complex of Integrin alpha X beta 2, UniProt:Q86YT9-3 AMICA1 subunit 20 394 20-394
MadCAM inetracting with Integrin alpha-4 beta-7 is a complex of Integrin alpha-4 beta-7,  19-406, UniProt:Q13477-1 MADCAM1 subunit 19 406 19-406

Genes (15): BSG, CDH1, F11R, FBN1, FN1, IBSP, JAM2, JAM3, MADCAM1, PECAM1, SPP1, THBS1, TNC, VCAM1, VTN